Organism: Homo sapiens
Source: DisGeNet, disease

Members (6):
1. ABCB11, ABCB4, ATP8B1, NR1H4, TNF, VCAM1

Category: Cholestasis of pregnancy